# Phosphoglycerate kinase (gene PGK, UniProt Q6A9J3, HMDBP13092)

Organism: Cutibacterium acnes KPA171202
EC: 2.7.2.3
Domains: PGK (PF00162)

## Pathways
Biosynthesis of amino acids (map01230); Biosynthesis of secondary metabolites (map01110); Carbon metabolism (map01200); glycolysis; Glycolysis / Gluconeogenesis (map00010); Microbial metabolism in diverse environments (map01120)

## Gene Ontology
Biological process: glycolysis
Cellular component: cytoplasm
Molecular function: ATP binding; phosphoglycerate kinase activity

## References
PMID 15286373